One subsystem of iCN900, a genome-scale metabolic model of Clostridioides difficile 630: 7 reactions and 1 gene.

reaction | equation | compartment | EC | gene rule | PMID
Pyridoxamine-pyruvic transaminase | Pyridoxamine + Pyruvate -> L-Alanine + Pyridoxal | cytosol | - | - | -
Pyridoxine:NADP+ 4-oxidoreductase | H+ + NADPH + Pyridoxal -> NADP+ + Pyridoxine | cytosol | 1.1.1.65 | - | -
Pyridoxine kinase | ATP + Pyridoxine -> ADP + H+ + Pyridoxine 5'-phosphate | cytosol | 2.7.1.35 | CD630_13530 | -
Pyridoxamine kinase | ATP + Pyridoxamine -> ADP + H+ + Pyridoxamine 5'-phosphate | cytosol | 2.7.1.35 | CD630_13530 | -
P52O | 2-Oxoglutarate + Pyridoxamine 5'-phosphate -> D-Glutamate + Pyridoxal 5'-phosphate | cytosol | - | - | -
D-alanine transaminase | Pyridoxamine 5'-phosphate + Pyruvate -> D-Alanine + Pyridoxal 5'-phosphate | cytosol | - | - | -
PYOA | Oxaloacetate + Pyridoxamine -> L-Aspartate + Pyridoxal | cytosol | - | - | -

Subsystem: Vitamin B6 metabolism